MNXR185495: reaction in the MetaNetX namespace

Reaction: L-cysteinyl-5'-AMP + a [PchF non-ribosomal peptide synthase protein] = AMP
Not balanced or not checked.
Compounds:
- L-cysteinyl-5'-AMP (MNXM7232; chebi:144924), C13H19N6O8PS, charge 0, SMILES NC1=NC=NC2=C1N=CN2[C@@H]1O[C@H](COP(=O)([O-])OC(=O)[C@@H]([NH3+])CS)[C@@H](O)[C@H]1O
- a [PchF non-ribosomal peptide synthase protein] (MNXM8992; metacycM:PchF), C14H25N3O8PS*2, charge -1, SMILES [*]N[C@@H](COP(=O)([O-])OCC(C)(C)[C@@H](O)C(=O)NCCC(=O)NCCS)C([*])=O
- AMP (MNXM728294; chebi:456215), C10H12N5O7P, charge -2, SMILES NC1=NC=NC2=C1N=CN2[C@@H]1O[C@H](COP(=O)([O-])[O-])[C@@H](O)[C@H]1O

The same reaction in each source database:
- ModelSEED rxn44032: cysteine-AMP + PchF = AMP + H+
